Relations of Homo sapiens ZBTB16 in Comparative Toxicogenomics Database, through Pathway Commons
Gene-to-gene relations here were derived automatically, often by joining two papers through a shared chemical. They need not mean that one gene acts on the other.

ZBTB16 has its expression controlled by AHR; INS [PMID 28628672]; NOG [PMID 27188386]; TGFB1 [PMID 30165855].
ZBTB16 is affected by 17beta-estradiol [PMID 17404688, 30165855]; 17beta-hydroxy-5alpha-androstan-3-one [PMID 29581250]; 3-isobutyl-1-methyl-7H-xanthine [PMID 28628672]; 4,4'-sulfonyldiphenol [PMID 28628672, 31601247]; Aflatoxin B2 alpha [PMID 30157460]; CGP 52608 [PMID 28238834]; Delta(9)-tetrahydrocannabinol [PMID 32103029]; Mercury [PMID 19937285]; Resveratrol [PMID 12002526]; S-(1,2-dichlorovinyl)-L-cysteine [PMID 35811015]; acrylamide [PMID 30807115, 32763439]; all-trans-retinoic acid [PMID 15498508, 21934132, 33167477]; amphotericin B [PMID 28534445]; benzo[a]pyrene [PMID 27901495, 35870112]; bisphenol A [PMID 25181051, 27010169, 27178563, 27685785, 28159858, 28628672 and 4 more]; butan-1-ol [PMID 29432896]; cisplatin [PMID 27392435, 27594783]; cyclosporin A [PMID 20106945]; dexamethasone [PMID 25047013, 28628672]; dioxygen [PMID 27103661]; dorsomorphin [PMID 27188386]; doxorubicin [PMID 29803840]; ellagic acid [PMID 12002526]; entinostat [PMID 26272509, 27188386]; ethanol [PMID 27010169, 29432896, 30319688].
ZBTB16 is affected by fulvestrant [PMID 31601247]; indometacin [PMID 28628672]; isotretinoin [PMID 20436886]; lipopolysaccharide [PMID 35811015]; medroxyprogesterone acetate [PMID 20843944]; mercury dibromide [PMID 26272509, 27188386]; methylmercury chloride [PMID 28001369]; nickel atom [PMID 24768652, 25583101]; p-chloromercuribenzoic acid [PMID 26272509, 27188386]; panobinostat [PMID 26272509, 27188386]; paracetamol [PMID 22230336]; phenylmercury acetate [PMID 26272509, 27188386]; progesterone [PMID 17404688, 20864642, 22238285]; sodium arsenite [PMID 28589171]; tamibarotene [PMID 15498508]; trichostatin A [PMID 24935251, 26272509, 27188386]; valproic acid [PMID 23179753, 24383497, 26272509, 27188386, 28001369, 29154799 and 1 more].
ZBTB16 is in a complex with RORA.